Relations of Homo sapiens NUDT14 in KEGG, through Pathway Commons
Pathway Commons derived these pairs by rule from the database's reactions. Any PMIDs belong to those reactions, and may not test the pair.

NUDT14 catalyses a step that follows the step catalysed by ALG5; GALT; UGCG.
NUDT14 catalyses a step that precedes the step catalysed by DPAGT1; GALT; NT5C.